en2a (ZFIN:ZDB-GENE-980526-167)
Organism: Danio rerio
Type: Gene Ontology causal activity model

Annotated activities:
- en2a acts causally upstream of or within anterior/posterior pattern specification [PMID 12917294]
- en2a acts causally upstream of or within midbrain-hindbrain boundary morphogenesis [PMID 22223680]
- en2a acts causally upstream of or within cell fate specification [PMID 12917294]
- en2a acts causally upstream of or within axonogenesis involved in innervation [PMID 28807781]
- en2a acts causally upstream of or within midbrain development [PMID 12917294]
- en2a acts causally upstream of or within midbrain-hindbrain boundary development [PMID 11477690]
- en2a acts causally upstream of or within apoptotic process involved in morphogenesis [PMID 22223680]